Text mining of the figure suggests these Homo sapiens genes: TCF4, GSK3B, APC, CTNNB1

Caption: miR-140-y control skin and feather follicle development via the Wnt/β‐catenin signaling pathway by targeting TCF4 gene in dermal fibroblast cells
Paper: miR-140-y targets TCF4 to regulate the Wnt signaling pathway and promote embryonic feather follicle development in Hungarian white goose. Jingyun Ma, et al. Poult Sci. 2024 Apr;103(4). PMC10874752, F13
Pathway figure: miR-140-y targets TCF4 to regulate the Wnt signaling pathway and promote embryonic feather follicle development in Hungarian white goose
